A compound

[Properties]
Formula: C15H21N5O13P2
Exact mass: 541.0611
Mol weight: 541.30

[Reactions]
NAD+ <=> this compound + Nicotinamide + H+ (R10629, EC 3.2.2.6)
this compound + H2O <=> ADP-ribose (R10630, EC 3.2.2.6)

[Pathways]
Calcium signaling pathway (map04020)
Oxytocin signaling pathway (map04921)
Salivary secretion (map04970)
Pancreatic secretion (map04972)

Name of this compound: Cyclic ADP-ribose
KEGG compound C13050
Also called: cADPR

[Cross-references]
CAS: 119340-53-3
PubChem: 583439
ChEBI: 31445
J-GLOBAL: J626.674F
